Reaction: trans-methoxy-meroacyl-pks13 (MNXM683738) = trans-methoxy-meroacyl-pks13-ks (MNXM683739)
Not balanced or not checked.
Compounds:
- trans-methoxy-meroacyl-pks13 (MNXM683738; seedM:cpd28640)
- trans-methoxy-meroacyl-pks13-ks (MNXM683739; seedM:cpd28641)

The same reaction in each source database:
- ModelSEED: trans-methoxy-meroacyl-pks13 = trans-methoxy-meroacyl-pks13-ks

Names: trans-methoxy-meroacyl transferase; RXN1G-865.c
EC numbers: 2.1.1.-
Source identifiers: ModelSEED rxn26708
MetaNetX MNXR177858
